A human disease entry

Genes
- SMAD4 (SMAD family member 4)
- BMPR1A (bone morphogenetic protein receptor type 1A)

Pathways
- TGF-beta signaling pathway (hsa04350)

Networks
- TGFB signaling (nt06507)

The disease described above: Juvenile polyposis syndrome
KEGG disease H01023
Category: Neoplasm

Juvenile polyposis syndrome (JPS) is an autosomal dominant condition identified by the presence of multiple benign, non-cancerous polyps called juvenile polyps in the gastrointestinal tract. A germline mutation in the SMAD4 or BMPR1A gene is found in about 50%-60% of patients with JPS. These genes play a role in the BMP/TGF-beta signalling pathway.

Classification
- Human diseases in ICD-11 classification > 02 Neoplasms > Benign neoplasms, except of lymphoid, haematopoietic, central nervous system or related tissues > Benign neoplasms except of mesenchymal origin > 2E92  Benign neoplasm of digestive organs
- Pathway-based classification of diseases > Signal transduction > nt06507  TGFB signaling

Cross-references
- ICD-11: 2E92.40
- MeSH: C537702
- OMIM: 174900

References
- Brosens LA et al. Juvenile polyposis syndrome. World J Gastroenterol 17:4839-44 (2011) doi:10.3748/wjg.v17.i44.4839
